MNXR120901: 7beta-hydroxy-3-oxochol-24-oyl-CoA Delta4-oxidoreductase

Reaction: NADH (MNXM10) + 7beta-hydroxy-3-oxochol-4-en-24-oyl-CoA (MNXM164392) + H(+) (MNXM1) = 7beta-hydroxy-3-oxochol-24-oyl-CoA (MNXM166692) + NAD(+) (MNXM8)
Mass and charge balanced.
Compounds:
- NADH (MNXM10; chebi:57945), C21H27N7O14P2, charge -2, SMILES NC(=O)C1=CN([C@@H]2O[C@H](COP(=O)([O-])OP(=O)([O-])OC[C@H]3O[C@@H](N4C=NC5=C4N=CN=C5N)[C@H](O)[C@@H]3O)[C@@H](O)[C@H]2O)C=CC1
- 7beta-hydroxy-3-oxochol-4-en-24-oyl-CoA (MNXM164392; chebi:140638), C45H66N7O19P3S, charge -4, SMILES C[C@H](CCC(=O)SCCNC(=O)CCNC(=O)[C@H](O)C(C)(C)COP(=O)([O-])OP(=O)([O-])OC[C@H]1O[C@@H](N2C=NC3=C2N=CN=C3N)[C@H](O)[C@@H]1OP(=O)([O-])[O-])[C@H]1CC[C@H]2[C@@H]3[C@@H](O)CC4=CC(=O)CC[C@]4(C)[C@H]3CC[C@]12C
- H(+) (MNXM1; mnx:PROTON), H, charge 1, SMILES [H+]
- 7beta-hydroxy-3-oxochol-24-oyl-CoA (MNXM166692; chebi:140637), C45H68N7O19P3S, charge -4, SMILES C[C@H](CCC(=O)SCCNC(=O)CCNC(=O)[C@H](O)C(C)(C)COP(=O)([O-])OP(=O)([O-])OC[C@H]1O[C@@H](N2C=NC3=C2N=CN=C3N)[C@H](O)[C@@H]1OP(=O)([O-])[O-])[C@H]1CC[C@H]2[C@@H]3[C@@H](O)C[C@@H]4CC(=O)CC[C@]4(C)[C@H]3CC[C@]12C
- NAD(+) (MNXM8; chebi:57540), C21H26N7O14P2, charge -1, SMILES NC(=O)C1=CC=C[N+]([C@@H]2O[C@H](COP(=O)([O-])OP(=O)([O-])OC[C@H]3O[C@@H](N4C=NC5=C4N=CN=C5N)[C@H](O)[C@@H]3O)[C@@H](O)[C@H]2O)=C1
EC numbers: 1.3.1.116 (7beta-hydroxy-3-oxochol-24-oyl-CoA 4-desaturase)

The same reaction in each source database:
- KEGG R12111 (7beta-hydroxy-3-oxochol-24-oyl-CoA Delta4-oxidoreductase): 7beta-Hydroxy-3-oxochol-24-oyl-CoA + NAD+ <=> 7beta-Hydroxy-3-oxochol-4-en-24-oyl-CoA + NADH + H+
- MetaCyc RXN-17416: 7beta-hydroxy-3-oxochol-24-oyl-CoA + NAD+ => 7beta-hydroxy-3-oxochol-4-en-24-oyl-CoA + NADH + H+
- Rhea 56668: 7beta-hydroxy-3-oxochol-24-oyl-CoA + NAD(+) = 7beta-hydroxy-3-oxochol-4-en-24-oyl-CoA + NADH + H(+)
- ModelSEED rxn45066: NAD + 7beta-hydroxy-3-oxochol-24-oyl-CoA = NADH + H+ + 7beta-hydroxy-3-oxochol-4-en-24-oyl-CoA
